MNXR119382: reaction in the MetaNetX namespace

Reaction: ent-cassa-12,15-diene-2beta,3beta-diol-11-one (MNXM116118) + an oxidized flavin (MNXM729100) + H2O (WATER) = a reduced flavin (MNXM728238) + O2 (MNXM735438) + ent-3beta-hydroxycassa-12,15-dien-2-one (MNXM745664)
Not balanced or not checked.
Compounds:
- ent-cassa-12,15-diene-2beta,3beta-diol-11-one (MNXM116118; metacycM:CPD-16676), C20H30O3, charge 0, SMILES C=CC1=CC(=O)[C@@H]2C(CC[C@@H]3C(C)(C)[C@H](O)[C@H](O)C[C@@]23C)[C@@H]1C
- an oxidized flavin (MNXM729100; chebi:60531), C12H8N4O2*, charge -1, SMILES [*]N1C2=CC(C)=C(C)C=C2N=C2C(=O)[N-]C(=O)N=C21
- H2O (WATER; mnx:WATER), H2O, charge 0, SMILES [H]O[H]
- a reduced flavin (MNXM728238; chebi:62787), C12H11N4O2*, charge 0, SMILES [*]N1C2=CC(C)=C(C)C=C2NC2=C1NC(=O)NC2=O
- O2 (MNXM735438; chebi:15379), O2, charge 0, SMILES O=O
- ent-3beta-hydroxycassa-12,15-dien-2-one (MNXM745664; chebi:138970), C20H30O2, charge 0, SMILES C=CC1=CC[C@@H]2[C@H](CC[C@@H]3C(C)(C)[C@H](O)C(=O)C[C@@]23C)[C@@H]1C
EC numbers: 1.14.14

The same reaction in each source database:
- MetaCyc RXN-15463: ent-3beta-hydroxycassa-12,15-dien-2-one + dioxygen + a reduced [NADPH-hemoprotein reductase] => ent-cassa-12,15-diene-2beta,3beta-diol-11-one + H2O + an oxidized [NADPH-hemoprotein reductase]
